MTFMT: innate immunity interactions
Curated in InnateDB. Organism: Homo sapiens.

- MTFMT interacts with ELAVL1 (physical association; MTFMT rna). anti bait coimmunoprecipitation, epithelial cell, cervical cancer cell line, PMID 19322201